TUBA3D (Homo sapiens): relations recorded in Comparative Toxicogenomics Database
This database curates links between chemicals and genes. Its gene-to-gene pairs are inferred by rule, often only because both genes are linked to the same chemical, so the cited papers may not show a direct effect.

TUBA3D has its expression controlled by ESR2 [PMID 20404318].
TUBA3D is affected by (-)-demecolcine [PMID 23649840]; 17beta-estradiol [PMID 20404318, 31614463]; 17beta-hydroxy-5alpha-androstan-3-one [PMID 29581250]; CGP 52608 [PMID 28238834]; O-methyleugenol [PMID 32234424]; Vincristine [PMID 23649840]; aflatoxin B1 [PMID 30157460]; aristolochic acid A [PMID 33212167]; atrazine [PMID 22378314]; calcitriol [PMID 21592394]; cocaine [PMID 20948987]; copper(II) oxide [PMID 22077320]; hydrogen peroxide [PMID 21179406]; paracetamol [PMID 29067470]; phenethyl isothiocyanate; sulforaphane; testosterone [PMID 21592394]; zoledronic acid [PMID 24714768].
TUBA3D is in a complex with RORA.